bafilomycin A
Homo sapiens, Comparative Toxicogenomics Database, MeSH C057620

Bafilomycin A results in increased expression of protein modified form:
- FLT3 (PMID 32284743)
- MAP1LC3B (PMID 28978663)

Bafilomycin A results in increased cleavage of protein:
- MAP1LC3A, MAP1LC3B (PMID 26378792)

Bafilomycin A results in decreased expression of protein:
- CTSB (PMID 39284504)

Bafilomycin A results in increased lipidation of protein:
- MAP1LC3A (PMID 29650965)

Bafilomycin A results in increased expression of protein:
- SQSTM1 (PMID 20574048)

Interactions in context:
- ATG13 protein promotes the reaction [bafilomycin A inhibits the reaction [Nitrogen deficiency results in decreased expression of ULK1 protein]] (PMID 27629431)
- ATG7 protein promotes the reaction [bafilomycin A inhibits the reaction [Nitrogen deficiency results in decreased expression of ULK1 protein]] (PMID 27629431)
- [bafilomycin A co-treated with Deoxyglucose co-treated with demycarosyl-3D-digitoxosylmithramycin SK] results in decreased expression of BECN1 protein (PMID 26079942)
- bafilomycin A inhibits the reaction [BO-1012 results in increased phosphorylation of CHEK1 protein] (PMID 24823293)
- DAPK2 protein affects the reaction [Tretinoin promotes the reaction [bafilomycin A results in increased expression of MAP1LC3B protein modified form]] (PMID 28978663)
- Arsenic Trioxide inhibits the reaction [bafilomycin A results in increased expression of FLT3 protein modified form] (PMID 32284743)
- bafilomycin A inhibits the reaction [Arsenic Trioxide results in increased degradation of FLT3 protein mutant form] (PMID 32284743)
- bafilomycin A inhibits the reaction [[Lipopolysaccharides co-treated with Silicon Dioxide] results in increased secretion of IL1B protein] (PMID 18604214)
- bafilomycin A inhibits the reaction [Tretinoin results in increased localization of and results in increased expression of ITGAM protein] (PMID 20574048)
- [PPP3CB protein co-treated with PPP3R1 protein] promotes the reaction [bafilomycin A results in increased lipidation of MAP1LC3A protein] (PMID 29650965)
- TFEB protein affects the reaction [bafilomycin A results in increased lipidation of MAP1LC3A protein] (PMID 29650965)
- Arsenic Trioxide promotes the reaction [bafilomycin A results in increased expression of MAP1LC3B protein modified form] (PMID 28978663)
- bafilomycin A promotes the reaction [ABTL0812 results in increased expression of and results in increased lipidation of MAP1LC3B protein] (PMID 32397857)
- bafilomycin A promotes the reaction [N-((1R,2S)-2-hydroxy-1-hydroxymethyl-2-(2-tridecyl-1-cyclopropenyl)ethyl)octanamide results in increased expression of and results in increased lipidation of MAP1LC3B protein] (PMID 32397857)
- TP73 protein affects the reaction [Arsenic Trioxide promotes the reaction [bafilomycin A results in increased expression of MAP1LC3B protein modified form]] (PMID 28978663)
- TP73 protein affects the reaction [bafilomycin A results in increased expression of MAP1LC3B protein modified form] (PMID 28978663)
- TP73 protein affects the reaction [Tretinoin promotes the reaction [bafilomycin A results in increased expression of MAP1LC3B protein modified form]] (PMID 28978663)
- Tretinoin promotes the reaction [bafilomycin A results in increased expression of MAP1LC3B protein modified form] (PMID 28978663)
- U 0126 inhibits the reaction [bafilomycin A results in increased expression of MAP1LC3B protein] (PMID 34580807)
- U 0126 inhibits the reaction [bafilomycin A results in increased expression of MAP1LC3B protein modified form] (PMID 34580807)
- bafilomycin A promotes the reaction [BO-1012 results in increased cleavage of PARP1 protein] (PMID 24823293)
- [Lapatinib co-treated with bafilomycin A] results in increased cleavage of PARP1 protein (PMID 25981168)
- bafilomycin A promotes the reaction [RHBDF1 protein alternative form results in increased expression of TACE protein] (PMID 35595096)
- [bafilomycin A co-treated with Deoxyglucose] affects the expression of SQSTM1 protein (PMID 26079942)
- [bafilomycin A co-treated with Deoxyglucose co-treated with demycarosyl-3D-digitoxosylmithramycin SK] affects the expression of SQSTM1 protein (PMID 26079942)
- bafilomycin A inhibits the reaction [Nitrogen deficiency results in decreased expression of SQSTM1 protein] (PMID 27629431)
- bafilomycin A inhibits the reaction [Resveratrol inhibits the reaction [Rotenone results in increased expression of SQSTM1 protein]] (PMID 24451142)
- U 0126 inhibits the reaction [bafilomycin A results in increased expression of SQSTM1 protein] (PMID 34580807)
- bafilomycin A inhibits the reaction [Nitrogen deficiency results in decreased expression of ULK1 protein] (PMID 27629431)

Effects on cell and tissue processes:
- [Lapatinib co-treated with bafilomycin A] results in increased apoptotic process, in Lung, Cell Line, Tumor (PMID 25981168)
- bafilomycin A inhibits the reaction [salvin results in increased autophagic cell death], in Hep G2 Cells (PMID 25178877)
- bafilomycin A inhibits the reaction [Arsenic Trioxide results in increased autophagy], in Bone Marrow, Myeloid Cells, Cell Line, Tumor (PMID 20574048)
- bafilomycin A inhibits the reaction [Camptothecin results in increased autophagy], in MCF-7 Cells (PMID 22927544)
- bafilomycin A inhibits the reaction [Tretinoin results in increased autophagy], in Bone Marrow, Myeloid Cells, Cell Line, Tumor (PMID 20574048)
- bafilomycin A results in decreased autophagy, in Bone Marrow, Myeloid Cells, Cell Line, Tumor (PMID 20574048)
- bafilomycin A inhibits the reaction [Hemin inhibits the reaction [Rotenone results in increased cell death]], in Neurons, Cell Line, Tumor (PMID 24451142)
- bafilomycin A inhibits the reaction [[nintedanib results in increased cellular response to blue light] which results in increased cell death], in Neuroglia, Cell Line, Tumor (PMID 39284504)
- bafilomycin A inhibits the reaction [Resveratrol inhibits the reaction [Rotenone results in increased cell death]], in Neurons, Cell Line, Tumor (PMID 24451142)
- bafilomycin A promotes the reaction [BO-1012 results in increased cell death], in HeLa Cells (PMID 24823293)
- [bafilomycin A results in increased susceptibility to isobavachalcone] which results in decreased cell growth, in U937 Cells (PMID 30890322)
- [bafilomycin A results in increased susceptibility to isobavachalcone] which results in decreased cell growth, in Blood, Cell Line, Tumor (PMID 30890322)
- [Lapatinib co-treated with bafilomycin A] results in decreased cell population proliferation, in Lung, Cell Line, Tumor (PMID 25981168)
- bafilomycin A affects the reaction [Camptothecin results in increased cellular senescence], in MCF-7 Cells (PMID 22927544)
- bafilomycin A affects extracellular transport, in Neuroglia, Cell Line, Tumor, Intracellular Space (PMID 39284504)
- [bafilomycin A affects extracellular transport] which results in increased export of nintedanib, in Neuroglia, Cell Line, Tumor, Intracellular Space (PMID 39284504)
- bafilomycin A inhibits the reaction [4-(4-fluorophenyl)sulfonyl-5-methylthio-2-phenyloxazole analog inhibits the reaction [[Palmitic Acid co-treated with Oleic Acid] results in increased lipid droplet formation]], in HeLa Cells (PMID 29650965)
- bafilomycin A inhibits the reaction [4-(4-fluorophenyl)sulfonyl-5-methylthio-2-phenyloxazole inhibits the reaction [[Palmitic Acid co-treated with Oleic Acid] results in increased lipid droplet formation]], in HeLa Cells (PMID 29650965)
- bafilomycin A inhibits the reaction [Nitrogen deficiency results in decreased positive regulation of protein ubiquitination], in Lung, Cell Line, Tumor (PMID 27629431)
- bafilomycin A promotes the reaction [Nitrogen deficiency results in increased protein lipidation involved in autophagosome assembly], in Lung, Cell Line, Tumor (PMID 27629431)
- bafilomycin A results in increased protein lipidation involved in autophagosome assembly, in Lung, Cell Line, Tumor (PMID 27629431)
- U 0126 inhibits the reaction [bafilomycin A results in increased protein lipidation involved in autophagosome assembly], in Caco-2 Cells, Autophagosomes (PMID 34580807)
- bafilomycin A inhibits the reaction [isobavachalcone results in decreased vacuole organization], in U937 Cells, Cytoplasm (PMID 30890322)
